Candidate Homo sapiens genes, from OCR of the figure and alias matching: CGAS, TBK1, IRF3, IRF7, ATF2, MAVS, TRIM25, USP15, RBM10
Candidate Mus musculus genes, from OCR of the figure and alias matching: Cgas, Tbk1, Irf3, Irf7, Mavs, Trim25, Usp15, Rbm10

Caption: Summary of flavivirus ubiquitin-mediated antagonism of IFN production. (A) (1) ZIKV nonstructural protein 1 (NS1) recruits ubiquitin-specific protease 8 (USP8) to cleave ubiquitin from caspase-1, stabilizing caspase-1 and allowing increased cleavage and degradation of the pattern recognition receptor, cGAS []. (2) ZIKV NS3 protein is ubiquitinated by an unknown host enzyme, leading to the enhanced formation of the serine protease complex, NS32B. This leads to increased binding of STING and possibly increased STING cleavage [,]. NS3 also mediates ubiquitination and degradation of MAVS []. (3) DENV2 subgenomic flavivirus RNA (sfRNA) binds the E3 ubiquitin ligase TRIM25 and prevents its deubiquitination by USP15. This downregulates TRIM25 and results in diminished RIG-I ubiquitination and attenuated RIG-I-mediated signaling []. (B) RBM10 is a putative activator and mediator of RIG-I ubiquitination. DENV NS5 binds and mediates the proteasomal degradation of RBM10 []. (C) The interaction of WNV NS1 with RIG-I correlates with a global decrease in K63-linked ubiquitination of RIG-I. This change results in its degradation suggesting that NS1 is mediating this effect. The ubiquitin-modifying enzyme is unknown []. (D) The serine protease complex NS3-NS4A of flavivirus-related hepatitis C virus (HCV) cleaves Riplet, an E3 ligase required for ample activation of RIG-I by ubiquitination, as well as MAVS to antagonize the RIG-I/MAVS signaling pathway []. Riplet may also function as an E3 ligase to activate TBK1 or IRF3 directly or indirectly, an effect that is disrupted by NS4A [].
Paper: Contributions of Ubiquitin and Ubiquitination to Flaviviral Antagonism of Type I IFN. Erika Hay-McCullough, et al. Viruses. 2021 May;13(5):763. PMC8145522, F2
Pathway figure: Contributions of Ubiquitin and Ubiquitination to Flaviviral Antagonism of Type I IFN
